Regulated entity: CARS2
Type: protein
Organism: Homo sapiens
Identifier: Q9HA77
Protein name: Probable cysteine--tRNA ligase, mitochondrial

Curated causal relations that act on it:
1. ATF4 (Cyclic AMP-dependent transcription factor ATF-4) increases the expression of CARS2 by transcriptional regulation.
  Evidence (PMID 33384352; Homo sapiens): QRICH1 promotes the expression of translation-related genes. our combined ChIP-seq and RNA-seq analyses identified that QRICH1 and ATF4 were enriched at the promoters of these specific tRNA synthetases, and that ER stress positively regulated their transcription (Fig. 4I). Together, these findings suggest that QRICH1 and ATF4 modulate tRNA metabolic processes to promote secreted protein synthesis during ER stress.